Reaction: L-Phenylalanine <-> NH3 + trans-Cinnamate (SABIO-RK)

Anabaena variabilis: phenylalanine ammonia-lyase (EC 4.3.1.24). Source: Discovery of two cyanobacterial phenylalanine ammonia lyases: kinetic and structural characterization (PMID 17240984).
  L-Phenylalanine => trans-Cinnamate + NH3; rate law Michaelis-Menten; recombinant; pH 8.5, 37 °C; Km(L-Phenylalanine) 6e-05 ± 5e-06 M, concentration(unknown compound) 0.0075 mg/ml, kcat/Km(L-Phenylalanine) 7.22e+04 M^-1 s^-1, kcat 4.3 ± 0.4 s^-1, concentration(L-Phenylalanine) 1e-05 to 0.0002 M
  L-Phenylalanine => NH3 + trans-Cinnamate
Arabidopsis thaliana: phenylalanine ammonia-lyase (EC 4.3.1.24), PAL1 (P35510). Source: The Arabidopsis phenylalanine ammonia lyase gene family: kinetic characterization of the four PAL isoforms (PMID 15276452).
  L-Phenylalanine => trans-Cinnamate + NH3; rate law Michaelis-Menten; recombinant; pH 8.4, 37 °C; Km(L-Phenylalanine) 6.8e-05 ± 5e-06 M, kcat 1.8 s^-1, Vmax 5.5e-06 ± 3e-08 katal g^-1, concentration(unknown compound) 0.00156 mg/ml, concentration(L-Phenylalanine) 4.3e-05 to 0.002 M, kcat/Km(L-Phenylalanine) 2.55e+04 M^-1 s^-1
Arabidopsis thaliana: phenylalanine ammonia-lyase (EC 4.3.1.24), PAL1 (P35510). Source: Discovery of a substrate selectivity switch in tyrosine ammonia-lyase, a member of the aromatic amino acid lyase family (PMID 17185227).
  L-Phenylalanine => trans-Cinnamate + NH3
  L-Phenylalanine => trans-Cinnamate + NH3; rate law Michaelis-Menten; recombinant; pH 9, 37 °C; kcat/Km(L-Phenylalanine) 2.7e+06 M^-1 s^-1, kcat 115.8 ± 2.1 s^-1, concentration(L-Phenylalanine) 5e-06 to 0.02 M, Km(L-Phenylalanine) 4.28e-05 ± 1.3e-06 M, concentration(unknown compound) 0.01 to 0.025 mg/ml
Arabidopsis thaliana: phenylalanine ammonia-lyase (EC 4.3.1.24), PAL2 (P45724). Source: The Arabidopsis phenylalanine ammonia lyase gene family: kinetic characterization of the four PAL isoforms (PMID 15276452).
  L-Phenylalanine => trans-Cinnamate + NH3; tissue seedling; rate law Michaelis-Menten; recombinant; pH 8.4, 37 °C; Vmax 1.05e-05 ± 5e-08 katal g^-1, kcat 3.2 s^-1, Km(L-Phenylalanine) 6.4e-05 ± 3.5e-06 M, concentration(L-Phenylalanine) 4.3e-05 to 0.002 M, kcat/Km(L-Phenylalanine) 5.12e+04 M^-1 s^-1, concentration(unknown compound) 0.00368 mg/ml
Arabidopsis thaliana: phenylalanine ammonia-lyase (EC 4.3.1.24), PAL3 (P45725). Source: The Arabidopsis phenylalanine ammonia lyase gene family: kinetic characterization of the four PAL isoforms (PMID 15276452).
  L-Phenylalanine => NH3 + trans-Cinnamate; tissue seedling; rate law Michaelis-Menten; recombinant; pH 8.8, 31 °C; concentration(unknown compound) 0.2 mg/ml, kcat 0.1 s^-1, concentration(L-Phenylalanine) 0.00025 to 0.004 M, kcat/Km(L-Phenylalanine) 50 M^-1 s^-1, Km(L-Phenylalanine) 0.00256 ± 0.00034 M, Vmax 4e-07 ± 3e-08 katal g^-1
Arabidopsis thaliana: phenylalanine ammonia-lyase (EC 4.3.1.24), PAL4 (Q9SS45). Source: The Arabidopsis phenylalanine ammonia lyase gene family: kinetic characterization of the four PAL isoforms (PMID 15276452).
  L-Phenylalanine => NH3 + trans-Cinnamate; tissue seedling; rate law Michaelis-Menten; recombinant; pH 8.4, 37 °C; kcat/Km(L-Phenylalanine) 4.31e+04 M^-1 s^-1, Vmax 9.9e-06 ± 4e-08 katal g^-1, concentration(unknown compound) 0.00188 mg/ml, Km(L-Phenylalanine) 7.1e-05 ± 3e-06 M, kcat 3 s^-1, concentration(L-Phenylalanine) 4.3e-05 to 0.002 M
Bambusa oldhamii: phenylalanine ammonia-lyase (EC 4.3.1.24).
  L-Phenylalanine => trans-Cinnamate + NH3; rate law Michaelis-Menten; recombinant; pH 8.5, 37 °C; kcat/Km(L-Phenylalanine) 4.05e+04 M^-1 s^-1, concentration(L-Phenylalanine) 0 to 0.0121 M, Km(L-Phenylalanine) 0.00025 M, kcat 10.12 s^-1
Bambusa oldhamii: phenylalanine ammonia-lyase (EC 4.3.1.24), PAL2 (C0LL35). Source: Cloning and expression of a phenylalanine ammonia-lyase gene (BoPAL2) from Bambusa oldhamii in Escherichia coli and Pichia pastoris (PMID 20064614).
  L-Phenylalanine => trans-Cinnamate + NH3; tissue shoot; rate law Michaelis-Menten; recombinant; pH 8.5, 37 °C; concentration(L-Phenylalanine) 0 to 0.015 M, kcat/Km(L-Phenylalanine) 4.85e+04 M^-1 s^-1, kcat 16.04 s^-1, Km(L-Phenylalanine) 0.000331 M
Bambusa oldhamii: phenylalanine ammonia-lyase (EC 4.3.1.24), PAL1 (Q6ST23). Source: Molecular characterization of a phenylalanine ammonia-lyase gene (BoPAL1) from Bambusa oldhamii (PMID 20354908).
  L-Phenylalanine => NH3 + trans-Cinnamate; tissue shoot; rate law Michaelis-Menten; recombinant; pH 8.5, 37 °C; kcat 10.11 s^-1, concentration(L-Phenylalanine) 0 to 0.0121 M, kcat/Km(L-Phenylalanine) 1e+04 M^-1 s^-1, Km(L-Phenylalanine) 0.00101 M
Brassica juncea: phenylalanine ammonia-lyase (EC 4.3.1.24). Source: Purification and properties of phenylalanine ammonia-lyase from leaf mustard (PMID 9509410).
  L-Phenylalanine => trans-Cinnamate + NH3; tissue leaf; rate law Michaelis-Menten; pH 9, 30 °C; concentration(L-Phenylalanine) 5e-05 to 0.001 M, Km(L-Phenylalanine) 0.00013 M
Fagopyrum esculentum: phenylalanine ammonia-lyase (EC 4.3.1.24).
  L-Phenylalanine => trans-Cinnamate + NH3; rate law Inhibition; Ki(1-Aminobenzylphosphonic acid) 6.5e-06 M, IC50(1-Aminobenzylphosphonic acid) 0.00025 M
  L-Phenylalanine => trans-Cinnamate + NH3; rate law Inhibition; Ki(1-Amino-3'-methylbenzylphosphonic acid) 1.5e-06 M, IC50(1-Amino-3'-methylbenzylphosphonic acid) 2.3e-05 M
  L-Phenylalanine => NH3 + trans-Cinnamate; rate law Inhibition; IC50(1-Amino-4'-methylbenzylphosphonic acid) 3e-05 M, Ki(1-Amino-4'-methylbenzylphosphonic acid) 2.5e-07 M
  L-Phenylalanine => trans-Cinnamate + NH3; rate law Inhibition; Ki(1-Amino-4'-trifluoromethylbenzylphosphonic acid) 8.3e-06 M, IC50(1-Amino-4'-trifluoromethylbenzylphosphonic acid) 0.00024 M
  L-Phenylalanine => trans-Cinnamate + NH3; rate law Inhibition; Ki(1-Amino-4'-chlorobenzylphosphonic acid) 2.1e-07 M, IC50(1-Amino-4'-chlorobenzylphosphonic acid) 1e-05 M
  L-Phenylalanine => trans-Cinnamate + NH3; rate law Inhibition; IC50(1-Amino-2'-bromobenzylphosphonic acid) 0.00171 M, Ki(1-Amino-2'-bromobenzylphosphonic acid) 5.3e-06 M
  L-Phenylalanine => trans-Cinnamate + NH3; rate law Inhibition; IC50(1-Amino-4'-bromobenzylphosphonic acid) 2.2e-05 M, Ki(1-Amino-4'-bromobenzylphosphonic acid) 2.9e-07 M
  L-Phenylalanine => NH3 + trans-Cinnamate; rate law Inhibition; Ki(1-Amino-3'-fluorobenzylphosphonic acid) 3.3e-06 M, IC50(1-Amino-3'-fluorobenzylphosphonic acid) 6.7e-05 M
  L-Phenylalanine => NH3 + trans-Cinnamate; rate law Inhibition; Ki(1-Amino-4'-methoxybenzylphosphonic acid) 4e-05 M
  L-Phenylalanine => trans-Cinnamate + NH3; rate law Inhibition; Ki(1-Amino-3',4'-difluorobenzylphosphonic acid) 1e-06 M, IC50(1-Amino-3',4'-difluorobenzylphosphonic acid) 1.6e-05 M
  L-Phenylalanine => NH3 + trans-Cinnamate; rate law Inhibition; Ki(1-Amino-3',4'-dichlorobenzylphosphonic acid) 2.1e-07 M, IC50(1-Amino-3',4'-dichlorobenzylphosphonic acid) 5e-06 M
  L-Phenylalanine => trans-Cinnamate + NH3; rate law Inhibition; Ki(1-Amino-(naphthalen-1-yl)methylphosphonic acid) 3e-07 M, IC50(1-Amino-(naphthalen-1-yl)methylphosphonic acid) 0.00014 M
  L-Phenylalanine => trans-Cinnamate + NH3; rate law Inhibition; Ki(1-Amino-4'-methylbenzyl(methyl)phosphinic acid) 2.5e-05 M, IC50(1-Amino-4'-methylbenzyl(methyl)phosphinic acid) 0.00055 M
  L-Phenylalanine => trans-Cinnamate + NH3; rate law Inhibition; Ki(Phenylglycine) 9e-06 M
  L-Phenylalanine => NH3 + trans-Cinnamate; rate law Inhibition; IC50(4-Methylphenylglycine) 0.00064 M, Ki(4-Methylphenylglycine) 2.4e-07 M
  L-Phenylalanine => NH3 + trans-Cinnamate; rate law Inhibition; IC50((S)-(+)-Phenylglycine) 0.0033 M, Ki((S)-(+)-Phenylglycine) 2.3e-06 M
  L-Phenylalanine => trans-Cinnamate + NH3; rate law Inhibition; Ki((R)-(-)-Phenylglycine) 0.0003 M
  L-Phenylalanine => NH3 + trans-Cinnamate; rate law Inhibition; IC50((R)-(+)-1-Aminobenzylphosphonic acid) 5.3e-05 M, Ki((R)-(+)-1-Aminobenzylphosphonic acid) 3.4e-06 M
  L-Phenylalanine => NH3 + trans-Cinnamate; rate law Inhibition; IC50((R)-(+)-1-Amino-4'-methylbenzylphosphonic acid) 1.5e-05 M, Ki((R)-(+)-1-Amino-4'-methylbenzylphosphonic acid) 1.7e-07 M
  L-Phenylalanine => trans-Cinnamate + NH3; rate law Inhibition; IC50((S)-(-)-1-Amino-3',4'-dichlorobenzylphosphonic acid) 0.000965 M, Ki((S)-(-)-1-Amino-3',4'-dichlorobenzylphosphonic acid) 3.1e-06 M
  L-Phenylalanine => NH3 + trans-Cinnamate; rate law Inhibition; IC50((+)-1-Amino-3-phenylpropylphosphonic acid) 6e-05 M, Ki((+)-1-Amino-3-phenylpropylphosphonic acid) 1e-05 M
Fagopyrum esculentum: phenylalanine ammonia-lyase (EC 4.3.1.24). Source: Inhibitors of phenylalanine ammonia-lyase: 1-aminobenzylphosphonic acids substituted in the benzene ring (PMID 11754939).
  L-Phenylalanine => trans-Cinnamate + NH3; tissue hypocotyl; inhibited by 1-Amino-3-phenylpropylphosphonic acid; rate law Inhibition; IC50(1-Amino-3-phenylpropylphosphonic acid) 0.00011 M, Ki(1-Amino-3-phenylpropylphosphonic acid) 5e-06 M
  L-Phenylalanine => trans-Cinnamate + NH3; tissue hypocotyl; inhibited by 1-Amino-2'-methylbenzylphosphonic acid; rate law Inhibition; IC50(1-Amino-2'-methylbenzylphosphonic acid) 0.00486 M, Ki(1-Amino-2'-methylbenzylphosphonic acid) 8.5e-06 M
  L-Phenylalanine => trans-Cinnamate + NH3; tissue hypocotyl; inhibited by 1-Amino-4'-ethylbenzylphosphonic acid; rate law Inhibition; Ki(1-Amino-4'-ethylbenzylphosphonic acid) 3.4e-05 M
  L-Phenylalanine => trans-Cinnamate + NH3; tissue hypocotyl; inhibited by 1-Amino-3'-chlorobenzylphosphonic acid; rate law Inhibition; IC50(1-Amino-3'-chlorobenzylphosphonic acid) 1e-05 M, Ki(1-Amino-3'-chlorobenzylphosphonic acid) 2e-06 M
  L-Phenylalanine => trans-Cinnamate + NH3; tissue hypocotyl; inhibited by 1-Amino-3'-bromobenzylphosphonic acid; rate law Inhibition; IC50(1-Amino-3'-bromobenzylphosphonic acid) 1.5e-05 M, Ki(1-Amino-3'-bromobenzylphosphonic acid) 1e-06 M
  L-Phenylalanine => trans-Cinnamate + NH3; tissue hypocotyl; inhibited by 1-Amino-4'-fluorobenzylphosphonic acid; rate law Inhibition; IC50(1-Amino-4'-fluorobenzylphosphonic acid) 2.5e-05 M, Ki(1-Amino-4'-fluorobenzylphosphonic acid) 1.8e-06 M
  L-Phenylalanine => trans-Cinnamate + NH3; tissue hypocotyl; inhibited by 1-Amino-3'-nitro-4'-methylbenzylphosphonic acid; rate law Inhibition; IC50(1-Amino-3'-nitro-4'-methylbenzylphosphonic acid) 8.2e-05 M, Ki(1-Amino-3'-nitro-4'-methylbenzylphosphonic acid) 4e-06 M
  L-Phenylalanine => NH3 + trans-Cinnamate; tissue hypocotyl; inhibited by 1-Amino-3',4'-dimethylbenzylphosphonic acid; rate law Inhibition; IC50(1-Amino-3',4'-dimethylbenzylphosphonic acid) 2.4e-05 M, Ki(1-Amino-3',4'-dimethylbenzylphosphonic acid) 8.9e-07 M
  L-Phenylalanine => NH3 + trans-Cinnamate; tissue hypocotyl; inhibited by 1-Amino-(naphthalen-2-yl)methylphosphonic acid; rate law Inhibition; IC50(1-Amino-(naphthalen-2-yl)methylphosphonic acid) 0.00022 M, Ki(1-Amino-(naphthalen-2-yl)methylphosphonic acid) 3.7e-06 M
  L-Phenylalanine => trans-Cinnamate + NH3; tissue hypocotyl; inhibited by 1-Amino-(4-methylnaphthalen-1-yl)methylphosphonic acid; rate law Inhibition; Ki(1-Amino-(4-methylnaphthalen-1-yl)methylphosphonic acid) 7.5e-06 M
  L-Phenylalanine => NH3 + trans-Cinnamate; tissue hypocotyl; inhibited by 2-Amino-4'-fluorophenylacetic acid; rate law Inhibition; IC50(2-Amino-4'-fluorophenylacetic acid) 0.0015 M, Ki(2-Amino-4'-fluorophenylacetic acid) 1.3e-06 M
  L-Phenylalanine => NH3 + trans-Cinnamate; tissue hypocotyl; inhibited by 1-Naphthylglycine; rate law Inhibition; Ki(1-Naphthylglycine) 1e-06 M, IC50(1-Naphthylglycine) 0.003 M
  L-Phenylalanine => NH3 + trans-Cinnamate; tissue hypocotyl; inhibited by (R)-(+)-1-Amino-3',4'-dichlorobenzylphosphonic acid; rate law Inhibition; IC50((R)-(+)-1-Amino-3',4'-dichlorobenzylphosphonic acid) 2.2e-06 M, Ki((R)-(+)-1-Amino-3',4'-dichlorobenzylphosphonic acid) 8e-08 M
Fagopyrum esculentum: phenylalanine ammonia-lyase (EC 4.3.1.24). Source: Inhibitors of phenylalanine ammonia-lyase: substituted derivatives of 2-aminoindane-2-phosphonic acid and 1-aminobenzylphosphonic acid (PMID 17215011).
  L-Phenylalanine => NH3 + trans-Cinnamate; tissue hypocotyl; inhibited by 2-Amino-4-hydroxyindane-2-phosphonic acid; rate law Inhibition; Ki(2-Amino-4-hydroxyindane-2-phosphonic acid) 1.95e-06 M
  L-Phenylalanine => trans-Cinnamate + NH3; tissue hypocotyl; inhibited by 2-Amino-4-bromoindane-2-phosphonic acid; rate law Inhibition; Ki(2-Amino-4-bromoindane-2-phosphonic acid) 9e-08 M
  L-Phenylalanine => NH3 + trans-Cinnamate; tissue hypocotyl; inhibited by 1-Methyl-2-aminoindane-2-phosphonic acid; rate law Inhibition; Ki(1-Methyl-2-aminoindane-2-phosphonic acid) 8.64e-06 M
  L-Phenylalanine => trans-Cinnamate + NH3; tissue hypocotyl; inhibited by 1-Amino-4-chloro-3-nitrobenzylphosphonic acid; rate law Inhibition; Ki(1-Amino-4-chloro-3-nitrobenzylphosphonic acid) 7.27e-06 M
Glycine max: phenylalanine ammonia-lyase (EC 4.3.1.24), PAL1 (P27991). Source: Phenylalanine ammonia-lyase: purification and characterization from soybean cell suspension cultures (PMID 7197898).
  L-Phenylalanine => NH3 + trans-Cinnamate; tissue cell suspension culture; rate law Negative Hill Cooperativity; pH 8.7, 30 °C; S_half(L-Phenylalanine) 2.7e-05 M, concentration(L-Phenylalanine) 1e-06 to 0.008 M, Hill coefficient(L-Phenylalanine) 0.61
  L-Phenylalanine => NH3 + trans-Cinnamate; tissue cell suspension culture; rate law Negative Hill Cooperativity; pH 8.7, 30 °C; concentration(L-Phenylalanine) 1e-06 to 0.008 M, Hill coefficient(L-Phenylalanine) 0.58, S_half(L-Phenylalanine) 3.9e-05 M
  L-Phenylalanine => trans-Cinnamate + NH3; tissue cell suspension culture; rate law Hill Cooperativity; pH 8.7, 30 °C; concentration(L-Phenylalanine) 1e-06 to 0.008 M, S_half(L-Phenylalanine) 9.4e-05 M, Hill coefficient(L-Phenylalanine) 1.22
  L-Phenylalanine => trans-Cinnamate + NH3; tissue cell suspension culture; rate law Hill Cooperativity; pH 8.7, 30 °C; concentration(L-Phenylalanine) 1e-06 to 0.008 M, S_half(L-Phenylalanine) 7.4e-05 M, Hill coefficient(L-Phenylalanine) 1.26
  L-Phenylalanine => trans-Cinnamate + NH3; tissue cell suspension culture; rate law Hill Cooperativity; pH 8.7, 30 °C; S_half(L-Phenylalanine) 5e-05 M, Hill coefficient(L-Phenylalanine) 1.01, concentration(L-Phenylalanine) 1e-06 to 0.008 M
Glycine max: phenylalanine ammonia-lyase (EC 4.3.1.24), PAL1 (P27991). Source: Phenylalanine ammonia-lyase: a model for the cooperativity kinetics induced by D- and L-phenylalanine (PMID 7197899).
  L-Phenylalanine => NH3 + trans-Cinnamate; rate law Hill Cooperativity; pH 8.7, 30 °C; Hill coefficient(L-Phenylalanine) 0.564, concentration(unknown compound) 0 to 2.4e-08 M, concentration(L-Phenylalanine) 1e-05 to 0.008 M, S_half(L-Phenylalanine) 3.06e-05 M
  L-Phenylalanine => trans-Cinnamate + NH3; rate law Michaelis-Menten; pH 8.7, 30 °C; concentration(L-Phenylalanine) 1e-05 to 0.008 M, Km(L-Phenylalanine) 4.1e-05 M, concentration(unknown compound) 0 to 2.4e-08 M
  L-Phenylalanine => NH3 + trans-Cinnamate; rate law Michaelis-Menten; pH 8.7, 30 °C; concentration(L-Phenylalanine) 1e-05 to 0.008 M, Km(L-Phenylalanine) 9.3e-05 M, concentration(unknown compound) 0 to 2.4e-08 M
  L-Phenylalanine => NH3 + trans-Cinnamate; inhibited by D-Phenylalanine
  L-Phenylalanine => trans-Cinnamate + NH3; inhibited by D-Phenylalanine
  L-Phenylalanine => trans-Cinnamate + NH3
  L-Phenylalanine => NH3 + trans-Cinnamate
Gossypium hirsutum: phenylalanine ammonia-lyase (EC 4.3.1.24), G8FRB7. Source: Phenylalanine ammonia-lyase from cotton (Gossypium hirsutum) hypocotyls: properties of the enzyme induced by a Verticillium dahliae phytotoxin (PMID 8043606).
  L-Phenylalanine => NH3 + trans-Cinnamate; tissue hypocotyl; 30 °C; Hill coefficient(L-Phenylalanine) 0.87, Vmax 1.27e-07 katal g^-1, concentration(L-Phenylalanine) 0 to 8e-05 M, Km(L-Phenylalanine) 7.5e-05 M, Km(L-Phenylalanine) 1e-05 M
Ipomoea batatas: phenylalanine ammonia-lyase (EC 4.3.1.24). Source: Purification and properties of phenylalanine ammonia-lyase in cut-injured sweet potato (PMID 18455).
  L-Phenylalanine => trans-Cinnamate + NH3; tissue root; rate law Hill Cooperativity; pH 8.5, 10 °C; concentration(L-Phenylalanine) 0 to 3e-05 M, Hill coefficient(L-Phenylalanine) 0.83, S_half(L-Phenylalanine) 1.06e-05 M
  L-Phenylalanine => NH3 + trans-Cinnamate; tissue root; rate law Hill Cooperativity; pH 8.5, 10 °C; Hill coefficient(L-Phenylalanine) 0.83, S_half(L-Phenylalanine) 2.57e-05 M, concentration(L-Phenylalanine) 3e-05 M
  L-Phenylalanine => trans-Cinnamate + NH3; tissue root; rate law Hill Cooperativity; pH 8.5, 20 °C; concentration(L-Phenylalanine) 0 to 3e-05 M, Hill coefficient(L-Phenylalanine) 0.94, S_half(L-Phenylalanine) 1.13e-05 M
  L-Phenylalanine => trans-Cinnamate + NH3; tissue root; rate law Hill Cooperativity; pH 8.5, 20 °C; concentration(L-Phenylalanine) 3e-05 M, S_half(L-Phenylalanine) 1.65e-05 M, Hill coefficient(L-Phenylalanine) 0.94
  L-Phenylalanine => trans-Cinnamate + NH3; tissue root; rate law Hill Cooperativity; pH 8.5, 30 °C; Hill coefficient(L-Phenylalanine) 0.93, concentration(L-Phenylalanine) 0 to 3e-05 M, S_half(L-Phenylalanine) 2.15e-05 M
  L-Phenylalanine => NH3 + trans-Cinnamate; tissue root; rate law Hill Cooperativity; pH 8.5, 30 °C; Hill coefficient(L-Phenylalanine) 0.93, concentration(L-Phenylalanine) 3e-05 M, S_half(L-Phenylalanine) 3.33e-05 M
  L-Phenylalanine => NH3 + trans-Cinnamate; tissue root; rate law Hill Cooperativity; pH 8.5, 40 °C; S_half(L-Phenylalanine) 3.59e-05 M, Hill coefficient(L-Phenylalanine) 0.95, concentration(L-Phenylalanine) 0 to 3e-05 M
  L-Phenylalanine => trans-Cinnamate + NH3; tissue root; rate law Hill Cooperativity; pH 8.5, 40 °C; Hill coefficient(L-Phenylalanine) 0.95, S_half(L-Phenylalanine) 5.21e-05 M, concentration(L-Phenylalanine) 3e-05 M
Nicotiana tabacum: phenylalanine ammonia-lyase (EC 4.3.1.24), LOC107769293 (C6ZIA5). Source: Phenylalanine ammonia-lyase (PAL) from tobacco (Nicotiana tabacum): characterization of the four tobacco PAL genes and active heterotetrameric enzymes (PMID 19725811).
  L-Phenylalanine => trans-Cinnamate + NH3; rate law Michaelis-Menten; recombinant; pH 8.5, 30 °C; specific enz. activity 2.9e-05 katal g^-1, Vmax 1.96e-05 ± 3e-07 katal g^-1, kcat/Km(L-Phenylalanine) 2.909e+04 M^-1 s^-1, concentration(L-Phenylalanine) 0 to 0.012 M, kcat 1.53 ± 0.02 s^-1, Km(L-Phenylalanine) 5.24e-05 ± 2.5e-06 M
Nicotiana tabacum: phenylalanine ammonia-lyase (EC 4.3.1.24), TPA1 (P25872). Source: Phenylalanine ammonia-lyase (PAL) from tobacco (Nicotiana tabacum): characterization of the four tobacco PAL genes and active heterotetrameric enzymes (PMID 19725811).
  L-Phenylalanine => NH3 + trans-Cinnamate; rate law Michaelis-Menten; recombinant; pH 8.5, 30 °C; Km(L-Phenylalanine) 5.98e-05 ± 7e-06 M, kcat/Km(L-Phenylalanine) 1.828e+04 M^-1 s^-1, kcat 1.09 ± 0.04 s^-1, specific enz. activity 2e-05 katal g^-1, Vmax 1.4e-05 ± 6e-07 katal g^-1, concentration(L-Phenylalanine) 0 to 0.012 M
  L-Phenylalanine => trans-Cinnamate + NH3; inhibited by 2-Mercaptoethanol; rate law Competitive inhibition; recombinant; pH 8.5, 30 °C; Ki(2-Mercaptoethanol) 0.003 M
  L-Phenylalanine => trans-Cinnamate + NH3; rate law Michaelis-Menten; recombinant; pH 8.5, 30 °C; kcat/Km(L-Phenylalanine) 2e+04 M^-1 s^-1, Km(L-Phenylalanine) 5.62e-05 ± 5.3e-06 M, kcat 1.12 ± 0.06 s^-1, concentration(L-Phenylalanine) 0 to 0.012 M, Vmax 1.45e-05 ± 7e-07 katal g^-1
Nicotiana tabacum: phenylalanine ammonia-lyase (EC 4.3.1.24), TPA1 (P25872), PALA (P35513), TPA1 (P25872). Source: Phenylalanine ammonia-lyase (PAL) from tobacco (Nicotiana tabacum): characterization of the four tobacco PAL genes and active heterotetrameric enzymes (PMID 19725811).
  L-Phenylalanine => NH3 + trans-Cinnamate; rate law Michaelis-Menten; recombinant; pH 8.5, 30 °C; Km(L-Phenylalanine) 5.1e-05 ± 1.5e-06 M, kcat 1.26 ± 0.05 s^-1, Vmax 1.62e-05 ± 6e-07 katal g^-1, concentration(L-Phenylalanine) 0 to 0.012 M, kcat/Km(L-Phenylalanine) 2.468e+04 M^-1 s^-1
  L-Phenylalanine => trans-Cinnamate + NH3; rate law Michaelis-Menten; recombinant; pH 8.5, 30 °C; kcat/Km(L-Phenylalanine) 1.247e+04 M^-1 s^-1, Km(L-Phenylalanine) 4.65e-05 ± 2.9e-06 M, Vmax 7.4e-06 ± 2e-07 katal g^-1, kcat 0.58 ± 0.02 s^-1, concentration(L-Phenylalanine) 0 to 0.012 M
Nicotiana tabacum: phenylalanine ammonia-lyase (EC 4.3.1.24), PALA (P35513). Source: Phenylalanine ammonia-lyase (PAL) from tobacco (Nicotiana tabacum): characterization of the four tobacco PAL genes and active heterotetrameric enzymes (PMID 19725811).
  L-Phenylalanine => trans-Cinnamate + NH3; rate law Michaelis-Menten; recombinant; pH 8.5, 30 °C; kcat 1.14 ± 0.02 s^-1, kcat/Km(L-Phenylalanine) 2.893e+04 M^-1 s^-1, Km(L-Phenylalanine) 3.95e-05 ± 1.2e-06 M, specific enz. activity 2.2e-05 katal g^-1, concentration(L-Phenylalanine) 0 to 0.012 M, Vmax 1.47e-05 ± 2e-07 katal g^-1
  L-Phenylalanine => trans-Cinnamate + NH3; rate law Michaelis-Menten; recombinant; pH 8.5, 30 °C; Vmax 1.74e-05 ± 9e-07 katal g^-1, concentration(L-Phenylalanine) 0 to 0.012 M, kcat 1.35 ± 0.06 s^-1, Km(L-Phenylalanine) 4.66e-05 ± 2.6e-06 M, kcat/Km(L-Phenylalanine) 2.894e+04 M^-1 s^-1
Nicotiana tabacum: phenylalanine ammonia-lyase (EC 4.3.1.24), P45733. Source: Phenylalanine ammonia-lyase (PAL) from tobacco (Nicotiana tabacum): characterization of the four tobacco PAL genes and active heterotetrameric enzymes (PMID 19725811).
  L-Phenylalanine => NH3 + trans-Cinnamate; rate law Michaelis-Menten; recombinant; pH 8.5, 30 °C; specific enz. activity 1.4e-05 katal g^-1, Vmax 9.8e-06 ± 2e-07 katal g^-1, concentration(L-Phenylalanine) 0 to 0.012 M, kcat/Km(L-Phenylalanine) 2.11e+04 M^-1 s^-1, kcat 0.78 ± 0.02 s^-1, Km(L-Phenylalanine) 3.64e-05 ± 1.5e-06 M
Nostoc punctiforme: phenylalanine ammonia-lyase (EC 4.3.1.24), Npun_R2068 (B2J528). Source: Discovery of two cyanobacterial phenylalanine ammonia lyases: kinetic and structural characterization (PMID 17240984).
  L-Phenylalanine => NH3 + trans-Cinnamate; rate law Michaelis-Menten; recombinant; pH 8.5, 37 °C; concentration(unknown compound) 0.05 mg/ml, kcat 1.96 s^-1, Km(L-Phenylalanine) 4.5e-05 M, concentration(L-Phenylalanine) 1e-05 to 0.0002 M, kcat/Km(L-Phenylalanine) 4.38e+04 M^-1 s^-1
Petroselinum crispum: phenylalanine ammonia-lyase (EC 4.3.1.24).
  L-Phenylalanine => NH3 + trans-Cinnamate; recombinant; pH 8.8, 30 °C; concentration(L-Phenylalanine) 5e-05 to 0.01 M, Km(L-Phenylalanine) 3.3e-05 M
  L-Phenylalanine => NH3 + trans-Cinnamate; recombinant; pH 8.8, 40 °C; Km(L-Phenylalanine) 1.55e-05 ± 1.3e-06 M
  L-Phenylalanine => NH3 + trans-Cinnamate; recombinant; pH 8.8, 40 °C; Hill coefficient(L-Phenylalanine) 0.96 ± 0.03, Km(L-Phenylalanine) 1.69e-05 ± 5e-07 M, concentration(L-Phenylalanine) 0 to 0.001 M
  L-Phenylalanine => NH3 + trans-Cinnamate; rate law Competitive product inhibition; recombinant; pH 8.8, 40 °C; Ki(trans-Cinnamate) 9.1e-06 ± 1.2e-06 M, concentration(L-Phenylalanine) 1e-05 to 4e-05 M
  L-Phenylalanine => trans-Cinnamate + NH3; rate law Competitive product inhibition; recombinant; pH 8.8, 40 °C; Ki(trans-Cinnamate) 1.26e-05 ± 1.8e-06 M, concentration(L-Phenylalanine) 1e-05 to 4e-05 M
Petroselinum crispum: phenylalanine ammonia-lyase (EC 4.3.1.24). Source: Kinetic analysis of the reactions catalyzed by histidine and phenylalanine ammonia lyases (PMID 17191848).
  L-Phenylalanine => trans-Cinnamate + NH3
  L-Phenylalanine => NH3 + trans-Cinnamate
  values for mutant Q487A, pH 8.8, 30.0 °C: Km(L-Phenylalanine) 2.7e-05 M, Km(L-Phenylalanine) 2.2e-05 M
  values for mutant Y350F, pH 8.8, 30.0 °C: Km(L-Phenylalanine) 3.3e-05 M, Km(L-Phenylalanine) 2.8e-05 M
  values for mutant L137H, pH 8.8, 30.0 °C: Km(L-Phenylalanine) 0.0142 M, Km(L-Phenylalanine) 0.0098 M
  values for mutant L137H/Q487E, pH 8.8, 30.0 °C: Km(L-Phenylalanine) 0.0756 M, Km(L-Phenylalanine) 0.0424 M
Petroselinum crispum: phenylalanine ammonia-lyase (EC 4.3.1.24). Source: Structural and catalytic properties of the four phenylalanine ammonia-lyase isoenzymes from parsley (Petroselinum crispum Nym.) (PMID 7925471).
  L-Phenylalanine => trans-Cinnamate + NH3; recombinant; pH 8.8, 40 °C; Km(L-Phenylalanine) 1.5e-05 ± 8e-07 M, Hill coefficient(L-Phenylalanine) 1.01 ± 0.03, concentration(L-Phenylalanine) 0 to 0.001 M
Petroselinum crispum: phenylalanine ammonia-lyase (EC 4.3.1.24), PAL1 (P24481). Source: An active site homology model of phenylalanine ammonia-lyase from Petroselinum crispum (PMID 12071972).
  L-Phenylalanine => trans-Cinnamate + NH3; rate law Michaelis-Menten; recombinant; pH 8.8, 30 °C; kcat/Km(L-Phenylalanine) 1.125e+05 M^-1 s^-1, kcat 13.5 ± 0.1 s^-1, Km(L-Phenylalanine) 0.00012 ± 4e-06 M, concentration(L-Phenylalanine) 1e-05 to 0.005 M
  L-Phenylalanine => NH3 + trans-Cinnamate
  L-Phenylalanine => trans-Cinnamate + NH3
Petroselinum crispum: phenylalanine ammonia-lyase (EC 4.3.1.24), PAL1 (P24481). Source: Kinetic analysis of the inhibition of phenylalanine ammonia-lyase by 2-aminoindan-2-phosphonic acid and other phenylalanine analogues (PMID 12620354).
  L-Phenylalanine => trans-Cinnamate + NH3; inhibited by 2-Aminoindane-2-phosphonic acid; rate law Competitive inhibition; recombinant; pH 8.8, 40 °C; Kd(2-Aminoindane-2-phosphonic acid) 8.2e-09 ± 1e-09 M, Ki(2-Aminoindane-2-phosphonic acid) 2.5e-08 ± 4e-09 M, concentration(L-Phenylalanine) 0.001 M
  L-Phenylalanine => trans-Cinnamate + NH3; inhibited by 2-Aminoindane-2-phosphonic acid; rate law Competitive inhibition (rev); recombinant; pH 8.8, 40 °C; concentration(2-Aminoindane-2-phosphonic acid) 5e-07 to 8e-06 M, Ki(2-Aminoindane-2-phosphonic acid) 7e-09 ± 2e-09 M, concentration(L-Phenylalanine) 0.001 M, rate const. 0.00026 ± 4e-06 M^-1 s^-1, rate const. 0.00018 ± 4e-05 s^-1
  L-Phenylalanine => NH3 + trans-Cinnamate; inhibited by L-2-Aminooxy-3-phenylpropanoic acid; rate law Competitive inhibition; recombinant; pH 8.8, 40 °C; concentration(L-Phenylalanine) 0.001 M, rate const. 0.00426 ± 2e-05 M^-1 s^-1, rate const. 0.00016 ± 2e-05 s^-1, Ki(L-2-Aminooxy-3-phenylpropanoic acid) 3.8e-10 ± 5e-11 M
  L-Phenylalanine => NH3 + trans-Cinnamate; inhibited by 2-Aminomethyl-3-phenyl-propanoic acid; rate law Competitive inhibition; recombinant; pH 8.8, 40 °C; concentration(L-Phenylalanine) 0.001 M, Ki(2-Aminomethyl-3-phenyl-propanoic acid) 8.9e-06 ± 4e-07 M
  L-Phenylalanine => NH3 + trans-Cinnamate; inhibited by (R)-1-Amino-2-(4-fluorophenyl)ethylphosphonic acid; rate law Competitive inhibition; recombinant; pH 8.8, 40 °C; Ki((R)-1-Amino-2-(4-fluorophenyl)ethylphosphonic acid) 1e-06 ± 1e-07 M, concentration(L-Phenylalanine) 0.001 M
  L-Phenylalanine => trans-Cinnamate + NH3; inhibited by 2-Aminoindan-2-carboxylic acid; rate law Competitive inhibition; recombinant; pH 8.8, 40 °C; concentration(L-Phenylalanine) 0.001 M, Ki(2-Aminoindan-2-carboxylic acid) 1.9e-06 ± 1e-07 M
Petroselinum crispum: phenylalanine ammonia-lyase (EC 4.3.1.24), PAL1 (P24481). Source: Structural and catalytic properties of the four phenylalanine ammonia-lyase isoenzymes from parsley (Petroselinum crispum Nym.) (PMID 7925471).
  L-Phenylalanine => trans-Cinnamate + NH3; recombinant; pH 8.8, 40 °C; Km(L-Phenylalanine) 1.72e-05 ± 7e-07 M, concentration(L-Phenylalanine) 0 to 0.001 M, Hill coefficient(L-Phenylalanine) 0.93 ± 0.08
  L-Phenylalanine => trans-Cinnamate + NH3; recombinant; pH 8.8, 30 °C; kcat 22 s^-1
  L-Phenylalanine => trans-Cinnamate + NH3; rate law Competitive product inhibition; recombinant; pH 8.8, 40 °C; concentration(L-Phenylalanine) 1e-05 to 4e-05 M, Ki(trans-Cinnamate) 1.21e-05 ± 1.3e-06 M
Petroselinum crispum: phenylalanine ammonia-lyase (EC 4.3.1.24), PAL3 (P45729). Source: Structural and catalytic properties of the four phenylalanine ammonia-lyase isoenzymes from parsley (Petroselinum crispum Nym.) (PMID 7925471).
  L-Phenylalanine => NH3 + trans-Cinnamate; recombinant; pH 8.8, 40 °C; concentration(L-Phenylalanine) 0 to 0.001 M, Hill coefficient(L-Phenylalanine) 0.94 ± 0.05, Km(L-Phenylalanine) 2.45e-05 ± 7e-07 M
  L-Phenylalanine => NH3 + trans-Cinnamate; rate law Competitive product inhibition; recombinant; pH 8.8, 40 °C; concentration(L-Phenylalanine) 1e-05 to 4e-05 M, Ki(trans-Cinnamate) 2.15e-05 ± 3.5e-06 M
Rhodobacter capsulatus: tyrosine ammonia-lyase (EC 4.3.1.23). Source: Identification, characterization and functional expression of a tyrosine ammonia-lyase and its mutants from the photosynthetic bacterium Rhodobacter sphaeroides (PMID 17602252).
  L-Phenylalanine => NH3 + trans-Cinnamate; recombinant; pH 8.5, 25 °C; Km(L-Phenylalanine) 0.00056 M, concentration(L-Phenylalanine) 1e-05 to 0.01 M, kcat 0.04 s^-1, kcat/Km(L-Phenylalanine) 57 M^-1 s^-1
Rhodobacter sphaeroides: tyrosine ammonia-lyase (EC 4.3.1.23), hutH (Q3IWB0). Source: Structural determinants and modulation of substrate specificity in phenylalanine-tyrosine ammonia-lyases (PMID 17185228).
  L-Phenylalanine => NH3 + trans-Cinnamate; rate law Michaelis-Menten; recombinant; pH 8.5, 37 °C; concentration(unknown compound) 0.06 mg/ml, Km(L-Phenylalanine) 0.0114 M, kcat/Km(L-Phenylalanine) 1100 M^-1 s^-1, concentration(L-Phenylalanine) 0.0032 to 0.0052 M, kcat 13.1 s^-1
  L-Phenylalanine => NH3 + trans-Cinnamate
  L-Phenylalanine => trans-Cinnamate + NH3; inhibited by 2-Aminoindane-2-phosphonic acid; rate law Inhibition; recombinant; pH 8.5, 37 °C; concentration(unknown compound) 0.03 mg/ml, concentration(L-Phenylalanine) 0.0096 to 0.0256 M, concentration(2-Aminoindane-2-phosphonic acid) 0 to 2e-05 M, Ki(2-Aminoindane-2-phosphonic acid) 1.63e-05 M
  L-Phenylalanine => NH3 + trans-Cinnamate; inhibited by 2-Aminoindane-2-phosphonic acid; rate law Inhibition; recombinant; pH 8.5, 37 °C; Ki(2-Aminoindane-2-phosphonic acid) 6e-07 M, concentration(2-Aminoindane-2-phosphonic acid) 0 to 5e-06 M, concentration(L-Phenylalanine) 0.0004 to 0.0016 M, concentration(unknown compound) 0.02 mg/ml
Rhodobacter sphaeroides: tyrosine ammonia-lyase (EC 4.3.1.23), hutH (Q3IWB0). Source: Identification, characterization and functional expression of a tyrosine ammonia-lyase and its mutants from the photosynthetic bacterium Rhodobacter sphaeroides (PMID 17602252).
  L-Phenylalanine => trans-Cinnamate + NH3; recombinant; pH 8.5, 25 °C; concentration(L-Phenylalanine) 1e-05 to 0.01 M, kcat/Km(L-Phenylalanine) 18 M^-1 s^-1, kcat 0.01 s^-1, Km(L-Phenylalanine) 0.00056 M
Rhodobacter sphaeroides: phenylalanine ammonia-lyase (EC 4.3.1.24), hutH (Q3IWB0). Source: Discovery of a substrate selectivity switch in tyrosine ammonia-lyase, a member of the aromatic amino acid lyase family (PMID 17185227).
  L-Phenylalanine => NH3 + trans-Cinnamate; rate law Michaelis-Menten; recombinant; pH 9, 37 °C; kcat 2.1 ± 0.45 s^-1, Km(L-Phenylalanine) 0.005204 ± 0.001441 M, concentration(L-Phenylalanine) 5e-06 to 0.02 M, concentration(unknown compound) 0.01 to 0.025 mg/ml, kcat/Km(L-Phenylalanine) 403 M^-1 s^-1
  L-Phenylalanine => NH3 + trans-Cinnamate
  L-Phenylalanine => trans-Cinnamate + NH3
Rhodotorula glutinis: phenylalanine ammonia-lyase (EC 4.3.1.24), PAL (Q2VMT1). Source: Yeast phenylalanine ammonia-lyase. Purification, properties, and the identification of catalytically essential dehydroalanine (PMID 5102931).
  L-Phenylalanine => trans-Cinnamate + NH3; rate law Michaelis-Menten; pH 8.5, 30 °C; Km(L-Phenylalanine) 0.00025 M, Vmax 2.333e-05 mol s^-1 g^-1, concentration(L-Phenylalanine) 0 to 0.000833 M
  L-Phenylalanine => NH3 + trans-Cinnamate; inhibited by D-Phenylalanine; rate law Competitive inhibition; pH 8.5, 30 °C; Ki(D-Phenylalanine) 0.0033 M
  L-Phenylalanine => trans-Cinnamate + NH3; inhibited by DL-2-Hydroxyphenylalanine; rate law Competitive inhibition; pH 8.5, 30 °C; Ki(DL-2-Hydroxyphenylalanine) 2.7e-05 M
  L-Phenylalanine => trans-Cinnamate + NH3; inhibited by L-Phenyllactate; rate law Competitive inhibition; pH 8.5, 30 °C; Ki(L-Phenyllactate) 0.00102 M
  L-Phenylalanine => trans-Cinnamate + NH3; inhibited by DL-beta-Phenylserine; rate law Competitive inhibition; pH 8.5, 30 °C; Ki(DL-beta-Phenylserine) 0.00195 M
  L-Phenylalanine => NH3 + trans-Cinnamate; inhibited by alpha-Methyl-m-tyrosine; rate law Competitive inhibition; pH 8.5, 30 °C; Ki(alpha-Methyl-m-tyrosine) 0.00386 M
  L-Phenylalanine => trans-Cinnamate + NH3; rate law Competitive product inhibition; pH 8.5, 30 °C; concentration(trans-Cinnamate) 0 to 0.00015 M, Ki(trans-Cinnamate) 2.6e-05 M, concentration(L-Phenylalanine) 5e-05 to 0.001 M, concentration(unknown compound) 3.333e-07 katal l^-1
  L-Phenylalanine => NH3 + trans-Cinnamate; inhibited by Caffeate; rate law Competitive inhibition; pH 8.5, 30 °C; Ki(Caffeate) 0.00027 M
  L-Phenylalanine => trans-Cinnamate + NH3; inhibited by 3-Hydroxycinnamate; rate law Competitive inhibition; pH 8.5, 30 °C; Ki(3-Hydroxycinnamate) 1.7e-05 M
  L-Phenylalanine => trans-Cinnamate + NH3; inhibited by 2-Hydroxycinnamate; rate law Competitive inhibition; pH 8.5, 30 °C; Ki(2-Hydroxycinnamate) 1.6e-05 M
  L-Phenylalanine => trans-Cinnamate + NH3; inhibited by 4-Coumarate; rate law Competitive inhibition; pH 8.5, 30 °C; Ki(4-Coumarate) 1.8e-05 M
  L-Phenylalanine => NH3 + trans-Cinnamate; inhibited by Phenylpropanoate; rate law Competitive inhibition; pH 8.5, 30 °C; Ki(Phenylpropanoate) 0.00029 M
Sinapis alba: phenylalanine ammonia-lyase (EC 4.3.1.24). Source: Purification to homogeneity and some properties of L-phenylalanine ammonia-lyase of irradiated mustard (Sinapis alba L.) cotyledons (PMID 486502).
  L-Phenylalanine => NH3 + trans-Cinnamate; tissue cotyledon; rate law Michaelis-Menten; pH 8.6, 25 °C; concentration(L-Phenylalanine) 0.0001 to 0.0018 M, Vmax 3.83e-09 to 4.1e-09 katal l^-1, Hill coefficient(L-Phenylalanine) 1.08, Km(L-Phenylalanine) 0.000151 to 0.000154 M
Solanum lycopersicum: phenylalanine ammonia-lyase (EC 4.3.1.24). Source: Differential expression and properties of phenylalanine ammonia-lyase isoforms in tomato leaves (PMID 9887524).
  L-Phenylalanine => trans-Cinnamate + NH3; tissue leaf; rate law Michaelis-Menten; pH 8.8, 37 °C; concentration(L-Phenylalanine) 0 to 0.00025 M, Km(L-Phenylalanine) 0.00084 M
  L-Phenylalanine => NH3 + trans-Cinnamate; tissue leaf; rate law Michaelis-Menten; pH 8.8, 37 °C; concentration(L-Phenylalanine) 0 to 5e-05 M, Km(L-Phenylalanine) 0.000121 M
  L-Phenylalanine => NH3 + trans-Cinnamate; tissue leaf; rate law Michaelis-Menten; pH 8.8, 37 °C; concentration(L-Phenylalanine) 0 to 6.67e-05 M, Km(L-Phenylalanine) 0.000465 M
Solanum tuberosum: phenylalanine ammonia-lyase (EC 4.3.1.24). Source: Phenylalanine ammonia-lyase: a model for the cooperativity kinetics induced by D- and L-phenylalanine (PMID 7197899).
  L-Phenylalanine => trans-Cinnamate + NH3; inhibited by D-Phenylalanine
Zea mays: phenylalanine ammonia-lyase (EC 4.3.1.24), PAL1 (Q8VXG7). Source: Phenylalanine ammonia-lyase: a model for the cooperativity kinetics induced by D- and L-phenylalanine (PMID 7197899).
  L-Phenylalanine => trans-Cinnamate + NH3; rate law Michaelis-Menten; pH 8.7, 30 °C; concentration(unknown compound) 0 to 2.4e-08 M, concentration(L-Phenylalanine) 1e-05 to 0.008 M, Km(L-Phenylalanine) 0.000445 ± 1.7e-05 M
  L-Phenylalanine => trans-Cinnamate + NH3; inhibited by D-Phenylalanine; rate law Competitive inhibition; pH 8.7, 30 °C; Ki(D-Phenylalanine) 0.0025 M, concentration(unknown compound) 0 to 2.4e-08 M, concentration(D-Phenylalanine) 0.001 to 0.016 M, concentration(L-Phenylalanine) 0.008 M
  L-Phenylalanine => NH3 + trans-Cinnamate; inhibited by D-Phenylalanine
  L-Phenylalanine => trans-Cinnamate + NH3
Zea mays: phenylalanine ammonia-lyase (EC 4.3.1.24), PAL1 (Q8VXG7). Source: Phenylalanine ammonia-lyase: mirror-image packing of D- and L-phenylalanine and D- and L-transition state analogs into the active site (PMID 7306276).
  L-Phenylalanine => NH3 + trans-Cinnamate; inhibited by 3-Phenylpropiolic acid
  L-Phenylalanine => trans-Cinnamate + NH3; inhibited by 3-Phenylpropiolic acid
  L-Phenylalanine => NH3 + trans-Cinnamate; inhibited by D-2-Aminooxy-3-phenylpropanoic acid
  L-Phenylalanine => trans-Cinnamate + NH3; inhibited by L-2-Aminooxy-3-phenylpropanoic acid
  L-Phenylalanine => trans-Cinnamate + NH3; inhibited by 2-Aminooxyacetic acid
  L-Phenylalanine => trans-Cinnamate + NH3; inhibited by D-2-Aminooxy-3-phenylpropanoic acid
  L-Phenylalanine => trans-Cinnamate + NH3; inhibited by trans-trans-Sorbic acid
  L-Phenylalanine => NH3 + trans-Cinnamate; inhibited by Phenylpropanoate
  L-Phenylalanine => NH3 + trans-Cinnamate; inhibited by Benzoate
  L-Phenylalanine => trans-Cinnamate + NH3; inhibited by Cinnamic acid
  L-Phenylalanine => NH3 + trans-Cinnamate; inhibited by NH4+
  L-Phenylalanine => trans-Cinnamate + NH3; inhibited by O-Methyl hydroxylamine
  L-Phenylalanine => trans-Cinnamate + NH3; inhibited by Glycine
  L-Phenylalanine => trans-Cinnamate + NH3; inhibited by Coumarilic acid
Zea mays: phenylalanine/tyrosine ammonia-lyase (EC 4.3.1.25), PAL1 (Q8VXG7). Source: Maize phenylalanine ammonia-lyase has tyrosine ammonia-lyase activity (PMID 9008393).
  L-Phenylalanine => NH3 + trans-Cinnamate; recombinant; pH 7.7, 40 °C; concentration(L-Phenylalanine) 0 to 0.061 M, Km(L-Phenylalanine) 0.000658 ± 4.7e-05 M, kcat/Km(L-Phenylalanine) 1.8e+04 M^-1 s^-1, kcat 11.9 ± 3.4 s^-1
  L-Phenylalanine => NH3 + trans-Cinnamate; recombinant; pH 8.7, 40 °C; kcat/Km(L-Phenylalanine) 3.9e+04 M^-1 s^-1, concentration(L-Phenylalanine) 0 to 0.061 M, kcat 10.6 ± 3.2 s^-1, Km(L-Phenylalanine) 0.00027 ± 2e-05 M